OptFlux repository model iCAC490: Glycerolipid metabolism|glycerophospholipid metabolism
Organism: Clostridium acetobutylicum ATCC 824
1 reaction and 1 gene.

- Acyl-CoA + sn-Glycerol 3-phosphate ⇌ CoA + 1-Acyl-sn-glycerol 3-phosphate|1-Acyl-sn-glycerol 3-phosphate|2-Lysophosphatidate|Lysophosphatidate|Lysophosphatidic acid in the cytoplasm. acyl-CoA:sn-glycerol-3-phosphate 1-O-acyltransferase (EC 2.3.1.15), encoded by Unassigned.